MNXR203544: S-adenosyl-L-methionine:NAD(+) aminocarboxypropyltransferase

Reaction: S-methyl-5'-thioadenosine + (4aR,7S)-2-(adenosyl(5')diphospho(5)ribosyl)-7-amino-4-carbamoyl-4a,5,6,7-tetrahydro-2H-cyclopenta[c]pyridine-7-carboxylate + 2 H(+) = S-adenosyl-L-methionine + NAD(+)
Mass and charge balanced.
Compounds:
- S-methyl-5'-thioadenosine (MNXM1101977; chebi:17509), C11H15N5O3S, charge 0, SMILES CSC[C@H]1O[C@@H](N2C=NC3=C2N=CN=C3N)[C@H](O)[C@@H]1O
- (4aR,7S)-2-(adenosyl(5')diphospho(5)ribosyl)-7-amino-4-carbamoyl-4a,5,6,7-tetrahydro-2H-cyclopenta[c]pyridine-7-carboxylate (MNXM1412117; chebi:232290), C25H32N8O16P2, charge -2, SMILES NC(=O)C1=CN([C@@H]2O[C@H](COP(=O)([O-])OP(=O)([O-])OC[C@H]3O[C@@H](N4C=NC5=C4N=CN=C5N)[C@H](O)[C@@H]3O)[C@@H](O)[C@H]2O)C=C2[C@H]1CC[C@@]2([NH3+])C(=O)[O-]
- H(+) (MNXM1; mnx:PROTON), H, charge 1, SMILES [H+]
- S-adenosyl-L-methionine (MNXM1363767; chebi:59789), C15H23N6O5S, charge 1, SMILES C[S+](CC[C@H]([NH3+])C(=O)[O-])C[C@H]1O[C@@H](N2C=NC3=C2N=CN=C3N)[C@H](O)[C@@H]1O
- NAD(+) (MNXM8; chebi:57540), C21H26N7O14P2, charge -1, SMILES NC(=O)C1=CC=C[N+]([C@@H]2O[C@H](COP(=O)([O-])OP(=O)([O-])OC[C@H]3O[C@@H](N4C=NC5=C4N=CN=C5N)[C@H](O)[C@@H]3O)[C@@H](O)[C@H]2O)=C1
EC numbers: 2.5.1.161 (S-adenosyl-L-methionine:NAD(+) aminocarboxypropyltransferase)

The same reaction in each source database:
- Rhea 82307: S-adenosyl-L-methionine + NAD(+) = (4aR,7S)-2-(adenosyl(5')diphospho(5)ribosyl)-7-amino-4-carbamoyl-4a,5,6,7-tetrahydro-2H-cyclopenta[c]pyridine-7-carboxylate + S-methyl-5'-thioadenosine + 2 H(+)
